Reaction: maleate cis-trans-isomerase
KEGG reaction R01087

## Equation
Maleic acid <=> Fumarate

## Compounds
Fumarate (C00122, C4H4O4)
Maleic acid (C01384, C4H4O4)

## Substrate-product pairs
Fumarate / Maleic acid (RC00448)

## Pathways
Butanoate metabolism (map00650)
Nicotinate and nicotinamide metabolism (map00760)
Metabolic pathways (map01100)
Microbial metabolism in diverse environments (map01120)

## Modules
Nicotinate degradation, nicotinate => fumarate (M00622)

## Enzymes
maleate isomerase (EC 5.2.1.1)

## Orthologs
maleate isomerase (nicE, maiA, K01799)

## Cross-references
RHEA: 13172
